Organism: Homo sapiens

Regulation collected from pathway and interaction resources:
CDK1 (Cyclin-dependent kinase 1) acts on [this gene product] [ACSN, HINT; PMID 15279786, 17102137, 17116885, 17296725, 17303408, 17582221, 17660363, 18590585, 19793801, 7575488, 8397206, 8397207]
CDK2 (Cyclin-dependent kinase 2) acts on [this gene product] [ACSN, HINT; PMID 15279786, 17102137, 17116885, 17296725, 17303408, 17582221, 17660363, 18590585, 19793801, 7575488, 8397206, 8397207]
XPA (DNA repair protein complementing XP-A cells) activates [this gene product] [DIP, HINT, HPRD, Lit-BM-17, SPIKE, Wang; PMID 20304803, 7565690, 7665601, 7876167, 8972858, 9535929, 12527904, 12641457, 33961781, 7700386, 19446504]
ATM (Serine-protein kinase ATM) inhibits [this gene product] [HINT, SPIKE, Wang; PMID 10713094, 12641457, 9725899, 11359916, 17525332]
PRKDC (DNA-dependent protein kinase catalytic subunit) acts on [this gene product] [DIP, HINT, HPRD, PhosphoPoint, SPIKE; PMID 10064605, 12641457, 18157161]
RFWD3 (E3 ubiquitin-protein ligase RFWD3) activates [this gene product] [HINT, SPIKE; PMID 21558276, 28575658, 30530694]
ACD (Adrenocortical dysplasia protein homolog) inhibits [this gene product] [SIGNOR; PMID 18680434]
ATR (Serine/threonine-protein kinase ATR) inhibits [this gene product] [SPIKE, Wang; PMID 18077418]
FAAP24+FANCM complex activates [this gene product] [SPIKE; PMID 20670894]
NCL (Nucleolin) activates [this gene product] [SPIKE; PMID 15743838]
PAK1 (Serine/threonine-protein kinase PAK 1) activates [this gene product] [REACH, SIGNOR, Sparser; PMID 33704464]
POT1 (Protection of telomeres protein 1) inhibits [this gene product] [SIGNOR; PMID 18680434]
PRPF19 (Pre-mRNA-processing factor 19) activates [this gene product] [SIGNOR; PMID 24332808]
RAD23B (Lysine-specific demethylase RAD23B) activates [this gene product] [SIGNOR; PMID 24086043]
TIPIN (TIMELESS-interacting protein) activates [this gene product] [SPIKE, Wang; PMID 17644383]
TREX1 (Three-prime repair exonuclease 1) inhibits [this gene product] [HPRD, Wang; PMID 12791985]
Signalling regulators without a cited paper, each activates [this gene product]: AURKB, CDK5, CDKL5, CLK2, CSNK1E, MAPK8, PDPK1 [PhosphoNetworks, Wang]; CD40, CHEK1, DDB2, ERCC2, ERCC3, ERCC5, GTF2H1, GTF2H2, GTF2H3, GTF2H4, POLD1, POLD2, POLD3, POLD4, POLE, POLE2 [Wang]
Signalling regulators without a cited paper, each inhibits [this gene product]: IL4, YWHAZ [Wang]
FOXP3 (Forkhead box protein P3) regulates transcription of [this gene product] [HTRIdb; PMID 20554955]
hsa-miR-1293 targets the mRNA of [this gene product] [miRTarBase; PMID 32320642]
Phosphorylation at Ser135 by PAK1 [REACH, SIGNOR, Sparser; PMID 33704464]
Phosphorylation at Thr180 by PAK1 [REACH, SIGNOR, Sparser; PMID 33704464]
Binding partners, no direction known: AKTIP [HPRD, SPIKE; PMID 16169070]; ASCC2 [HPRD, SPIKE; PMID 16169070]; ATG101 [SPIKE; PMID 20562859]; BLM [HINT, HPRD, InnateDB, IntAct, Lit-BM-17, SPIKE; PMID 10825162, 12181313, 15775963, 15965237, 37668474, 25135477, 12724401, 24126761, 24239288, 24332808, 26474068, 17145710, 18644834]; CPE [HPRD, SPIKE; PMID 16169070]; DMC1 [DIP, HPRD; PMID 9826763]; HELB [HINT, HPRD; PMID 37668474, 12181327]; HGH1 [HPRD, SPIKE; PMID 16169070, 17145710]; HUS1 [HPRD, Wang; PMID 15897895]; MCM2 [HPRD, Lit-BM-17; PMID 12614612, 25963833]; MUTYH [HPRD, SPIKE; PMID 11092888]; PRIMPOL [HINT, IntAct; PMID 24126761, 28534480]; RAD1 [HPRD, Wang; PMID 15897895]; RAD51 [BioGRID, DIP, HINT, HPRD, Lit-BM-17; PMID 18515800, 9826763, 12077133, 19338310]; RAD52 [DIP, HINT, HPRD; PMID 8702565, 9826763, 12077133, 28551686, 12139939]; RAD9A [BioGRID, HINT, HPRD, Wang; PMID 15897895, 18936170, 37668474]; RB1CC1 [SPIKE; PMID 20562859]; RBM23 [HPRD, SPIKE; PMID 16169070]; RMI1 [HINT, SPIKE; PMID 15775963, 37668474, 17145710]; [this gene product] [HINT, HPRD; PMID 10856290, 11157767, 11927569, 24491171, 26491943]; RPA2 [DIP, HINT, HPRD, HuRI, IntAct, Lit-BM-17, SPIKE, Wang; PMID 10064605, 10336450, 12509449, 7760808, 7876167, 8663296, 8972858, 10856290, 11927569, 12527904, 15965237, 20811460, 24126761, 25499885, 26496610, 33961781, 34591612, 38658755, 12754299, 9461578, 32296183, 21504906, 2159011, 26186194, 26474068, 17145710]; RPA3 [DIP, HINT, HPRD, IntAct, Lit-BM-17, SPIKE, Wang; PMID 10336450, 12509449, 7760808, 8663296, 8972858, 10856290, 11927569, 12527904, 19338310, 20811460, 26496610, 38658755, 9461578, 21504906, 2159011, 24126761, 26474068, 17145710]; RPA4 [DIP, HINT, HPRD, IntAct, Lit-BM-17; PMID 7760808, 25499885, 33961781, 26186194]; SELENBP1 [HPRD, SPIKE; PMID 16169070]; TCEA2 [HPRD, SPIKE; PMID 16169070]; TIMELESS+TIPIN [SPIKE; PMID 17141802]; TP53 [BioGRID, DIP, HINT, HPRD, Lit-BM-17, SPIKE; PMID 11751427, 23267009, 8663296, 15489903, 15735006, 16234232, 9121469, 8361542, 17145710]

Intercellular roles and location: intracellular

Target: RPA1
Identifier: P27694
Protein name: Replication protein A 70 kDa DNA-binding subunit